Tetrapyrrole biosynthesis I

Organism: Oryza sativa
Source: Plant Reactome R-OSA-4827054; GO: tetrapyrrole biosynthetic process (GO:0033014)

tetrapyrrole biosynthesis I
Developed by Gramene.org

Parent pathway: Cofactor biosyntheses

Steps in order:

Step 1. glutamate-tRNA ligase
Inputs: ATP + L-Glu + tRNA(Glu)
Outputs: adenosine 5'-monophosphate + Glu-tRNA(Glu) + PPi
Takes place in: plastid stroma
Catalysed by: glutamate-tRNA ligase, glutamate-tRNA ligase activity (EC 6.1.1.17)
L-glutamate is converted to Glu-tRNA(Glu) by enzymatic activity of glutamate-tRNA ligase.
Where:
  L-Glu = L-glutamate(1-)
  glutamate-tRNA ligase = any of glutamate-tRNA ligase (LOC_OS01G16520.1), glutamate-tRNA ligase (LOC_OS02G02860.1) (Os02g0121000), glutamate-tRNA ligase (LOC_OS10G22380.1) (Os10g0369000)
Followed by: step 2

Step 2. glutamyl-tRNA reductase
Inputs: Glu-tRNA(Glu) + H+ + NADPH
Outputs: NADP+ + glutamate-1-semialdehyde + tRNA(Glu)
Takes place in: plastid stroma
Catalysed by: glutamyl-tRNA reductase (LOC_OS10G35840.1) (Os10g0502400), glutamyl-tRNA reductase (NADP+) activity (EC 1.2.1.70)
Glu-tRNA(Glu) is converted to glutamate-1-semialdehyde by enzymatic activity of glutamyl-tRNA reductase.
Where:
  glutamate-1-semialdehyde = (S)-4-amino-5-oxopentanoic acid
Followed by: step 3

Step 3. glutamate-1-semialdehyde 2,1-aminomutase
Inputs: glutamate-1-semialdehyde
Outputs: 5-amino-levulinate
Takes place in: plastid stroma
Catalysed by: glutamate-1-semialdehyde 2,1-aminomutase (LOC_OS08G41990.1) (GSA), glutamate-1-semialdehyde 2,1-aminomutase activity (EC 5.4.3.8)
Gluamate-1-semialdehyde is converted to 5-amino-levulinate by enzymatic activity of glutamate-1-semialdehyde 2,1-aminomutase.
Where:
  5-amino-levulinate = 5-ammoniolevulinate
Followed by: step 4

Step 4. porphobilinogen synthase
Inputs: 2 5-amino-levulinate
Outputs: PBG + 2 H2O
Takes place in: plastid stroma
Catalysed by: porphobilinogen synthase (LOC_OS06G49110.1) (HEMB), porphobilinogen synthase activity (EC 4.2.1.24)
5-amino-levulinate is converted to porphobilinogen by enzymatic activity of porpholinogen synthase.
Where:
  PBG = porphobilinogen(1-)
Followed by: step 5

Step 5. hydroxymethylbilane synthase
Inputs: 4 PBG + H2O
Outputs: 4 NH3 + HMBL
Takes place in: plastid stroma
Catalysed by: hydroxymethylbilane synthase (LOC_OS02G07230.1) (HEMC), hydroxymethylbilane synthase activity (EC 2.5.1.61)
Porphobilinogen is converted to hydroxymethylbilane by enzymatic activity of hydroxymethylbilane synthase.
Where:
  HMBL = preuroporphyrinogen(8-)
Followed by: step 6

Step 6. uroporphyrinogen-III synthase
Inputs: HMBL
Outputs: H2O + uroporphyrinogen-III
Takes place in: plastid stroma
Catalysed by: uroporphyrinogen-III synthase (LOC_OS03G08730.1) (UROS), uroporphyrinogen-III synthase activity (EC 4.2.1.75)
Hydroxymethylbilane is converted to uroporphyrinogen-III by enzymatic activity of uroporphyrinogen-III synthase.

Members (8): GSA, HEMB, HEMC, LOC_Os01g16520, Os02g0121000, Os10g0369000, Os10g0502400, UROS